(4S)-homoplatensicyl-CoA (cpd46965) in ModelSEED biochemistry

formula C41H58N7O19P3S, charge -4, mass 1077.926; SMILES C[C@@H](CCC[C@]1(C)C(=O)C=C[C@]23C[C@H]4C[C@H](O[C@@]4(C)C2)[C@H]31)C(=O)SCCNC(=O)CCNC(=O)[C@H](O)C(C)(C)COP(=O)([O-])OP(=O)([O-])OC[C@H]1O[C@@H](n2cnc3c(N)ncnc32)[C@H](O)[C@@H]1OP(=O)([O-])[O-]; InChIKey NNXYLGSMPCQVQU-FOKBBNQGSA-J

MetaCyc CPD-23601

Formed in:
- Acceptor + (7R,11S,16S)-7-hydroxy-ent-kauran-11,16-epoxy-19-oyl-CoA <=> Donor-H2 + (4S)-homoplatensicyl-CoA (rxn57046)
Consumed in:
- ETF-Oxidized + (4S)-homoplatensicyl-CoA <=> ETF-Reduced + homoplatensic-4-enyl-CoA (rxn60143)